# N-Cyclopropylammeline + H2O <=> N-Cyclopropylammelide + Ammonia
KEGG reaction R06971

## Equation
N-Cyclopropylammeline + H2O <=> N-Cyclopropylammelide + Ammonia

## Compounds
  H2O (C00001, H2O)
  Ammonia (C00014, NH3)
  N-Cyclopropylammeline (C14148, C6H9N5O)
  N-Cyclopropylammelide (C14149, C6H8N4O2)

## Substrate-product pairs
  N-Cyclopropylammeline / N-Cyclopropylammelide (RC01427)

## Pathways
  Atrazine degradation (map00791)
  Microbial metabolism in diverse environments (map01120)

## Enzymes
  (EC 3.5.4.-)

## Comment
  N-cyclopropylammeline deaminase
